Organism: Homo sapiens
Source: OmniPath curated lncRNA targets

Targets, direction not stated (1):
- TP53 (tumor protein p53): ncRDeathDB; PMID 22776265

lncRNA: h19 (H19 imprinted maternally expressed transcript)
